TAC1
Organism: Homo sapiens

Complexes listed under this subunit:
TAC1 [Guide2Pharma; PMID 11786503, 8985159, 11226387, 8702757, 7682062, 11137709, 1311270, 1312036, 9190866, 15265501]